Compound: 3'-Hydroxyropivacaine
KEGG compound C16573

[Properties]
Formula: C17H26N2O2
Exact mass: 290.1994
Mol weight: 290.4005

[Cross-references]
PubChem: 51090902
ChEBI: 80576
NIKKAJI: J1.015.342E
